# Q4KN81
Organism: Mus musculus

Receptors in cell-cell communication lists:
- A0A171EBK7: listed by OmniPath ligrecextra; PMID 35922511
- Cd8a (T-cell surface glycoprotein CD8 alpha chain): listed by OmniPath ligrecextra; stimulation
- Cd8b (T-cell surface glycoprotein CD8 beta chain): listed by OmniPath ligrecextra; stimulation
- Pirb (Paired immunoglobulin-like receptor B): listed by OmniPath ligrecextra; PMID 11169396, 24018270
- Q673W2: listed by OmniPath ligrecextra; stimulation; PMID 27455421, 24018270, 28484462, 27649529
- Q673W4: listed by OmniPath ligrecextra; stimulation; PMID 27455421, 24018270, 28484462, 27649529